HTT: innate immunity interactions
Curated in InnateDB. Organism: Homo sapiens.

- HTT interacts with CREB1 (physical association; HTT dna). chromatin immunoprecipitation array, lymphocyte, chronic myeloid leukemia cell line, PMID 18160048
- HTT interacts with IKBKAP (physical association). two hybrid, PMID 15383276; pull down, PMID 15383276
- HTT interacts with WDFY3 (physical association). coimmunoprecipitation, fibroblast, PMID 20417604
- Phosphorylation of HTT by AKT1 (phosphorylation reaction; AKT1 as enzyme, HTT as enzyme target). protein kinase assay, epithelial cell, cervical cancer cell line, PMID 15843398